Reactions of EC class 1.21.99 outside named pathways (BKMS-react)

-  (EC 1.21.99.M3): 3-chlorophenol + chloride + oxidized electron carrier = 2,5-dichlorophenol + reduced two electron carrier
   note: natural substrates, generic
   ids: MetaCyc RXN-10111
-  (EC 1.21.99.M3): (4-hydroxyphenyl)acetate + chloride + oxidized electron carrier + H+ = 3-chloro-4-hydroxyphenylacetate + reduced two electron carrier
   note: natural substrates, generic
   ids: MetaCyc RXN-10112
-  (EC 1.21.99.M3): phenol + chloride + oxidized electron carrier + H+ = 2-chlorophenol + reduced two electron carrier
   note: natural substrates, generic
   ids: MetaCyc RXN-10113
-  (EC 1.21.99.M3): 2-chlorophenol + chloride + oxidized electron carrier = 2,6-dichlorophenol + reduced two electron carrier
   note: natural substrates, generic
   ids: MetaCyc RXN-10114
-  (EC 1.21.99.M3): 3-chlorophenol + chloride + oxidized electron carrier + H+ = 2,3-dichlorophenol + reduced two electron carrier
   note: natural substrates, generic
   ids: MetaCyc RXN-10115
-  (EC 1.21.99.M3): 4-chlorophenol + chloride + oxidized electron carrier + H+ = 2,4-dichlorophenol + reduced two electron carrier
   note: natural substrates, generic
   ids: MetaCyc RXN-10116
-  (EC 1.21.99): chloroethene + chloride + oxidized electron carrier + H+ = trans-1,2-dichloroethene + reduced two electron carrier
   note: natural substrates, generic
   ids: MetaCyc RXN-10752
-  (EC 1.21.99.M1): chloroethene + chloride + oxidized electron carrier + H+ = 1,1,-dichloroethene + reduced two electron carrier
   note: natural substrates, generic
   ids: MetaCyc RXN-17953
-  (EC 1.21.99): cannabinerolate + oxidized electron carrier = cannabichromenate + reduced two electron carrier
   note: natural substrates, generic
   ids: MetaCyc RXN-7868
- tetrachloroethene reductive dehalogenase (EC 1.21.99.5): tetrachloroethene + 2 H2 = cis-1,2-dichloroethene + 2 chloride + 2 H+
   note: natural substrates
   ids: BRENDA BS375325
- thyroxine 5'-deiodinase (EC 1.21.99.4): L-thyroxine + electron acceptor = 3,3',5-triiodothyronine + iodide + reduced electron acceptor
   note: natural substrates, generic
   ids: BRENDA BS375171
- thyroxine 5'-deiodinase (EC 1.21.99.4): 3,3',5-triiodothyronine + AH2 = 3,5-diiodothyronine + iodide + A + H+
   note: natural substrates, generic
   ids: BRENDA BS356014
- tetrachloroethene reductive dehalogenase (EC 1.21.99.5): tetrachloroethene + 2 reduced acceptor = cis-1,2-dichloroethene + 2 chloride + 2 acceptor + 2 H+
   note: natural substrates, generic
   ids: BRENDA BS375326
- tetrachloroethene reductive dehalogenase (EC 1.21.99.5): 1,2,4,5-tetrachlorobenzene + reduced acceptor = 1,3-dichlorobenzene + 1,4-dichlorobenzene + chloride + acceptor
   note: natural substrates, generic
   ids: BRENDA BS442124
- thyroxine 5'-deiodinase (EC 1.21.99.4): 3,5'-diiodo-L-thyronine + AH2 = 3-iodothyronine + iodide + A + H+
   note: natural substrates, generic
   ids: BRENDA BS386122
- tetrachloroethene reductive dehalogenase (EC 1.21.99.5): 1,2,4-trichlorobenzene + reduced acceptor = 1,3-dichlorobenzene + 1,4-dichlorobenzene + chloride + acceptor
   note: natural substrates, generic
   ids: BRENDA BS442125